anthocyanin 5-O-glucoside-4'''-O-malonyltransferase
KEGG ortholog K12935
Symbol: 5MaT2
EC: 2.3.1.214

[Reactions catalysed]
- 4'''-Demalonylsalvianin + Malonyl-CoA <=> Salvianin + CoA (R06800)

[Pathways]
- Anthocyanin biosynthesis (map00942)
- Biosynthesis of secondary metabolites (map01110)

[Functional classification]
- Enzymes > 2. Transferases > 2.3  Acyltransferases > 2.3.1  Transferring groups other than aminoacyl groups > 2.3.1.214  pelargonidin 3-O-(6-caffeoylglucoside) 5-O-(6-O-malonylglucoside) 4'''-malonyltransferase

[References]
- Suzuki H et al. Identification and characterization of a novel anthocyanin malonyltransferase from scarlet sage (Salvia splendens) flowers: an enzyme that is phylogenetically separated from other anthocyanin acyltransferases. Plant J 38:994-1003 (2004) doi:10.1111/j.1365-313X.2004.02101.x
